Candidate Homo sapiens genes, from OCR of the figure and alias matching: HMGB1, MPO, TLR4, C2, C3, F2, F3, F5, GPX4, GSDMD, F7, F8

Caption: NETs couple pyroptosis and ferroptosis to amplify liver IRI. NETs orchestrate a synergistic amplification of liver ischemia–reperfusion injury by coupling pyroptosis and ferroptosis into interconnected death circuits. On the pyroptotic axis, NET-associated DAMPs, including extracellular DNA and histones, together with HMGB1–TLR4 engagement, provide inflammatory priming and inflammasome activation. This cascade promotes caspase-1 activation, gasdermin D (GSDMD) pore formation, and the release of IL-1β and IL-18, which intensify local inflammation and further stimulate NET formation, establishing a self-reinforcing inflammatory loop. In parallel, the ferroptotic axis is driven by NET-induced oxidative stress and iron dysregulation. NET-associated ROS and MPO activity exacerbate lipid peroxidation in the setting of increased labile iron, while impairment of the System Xc-/GPX4 antioxidant axis weakens cellular redox defense. The resulting accumulation of lipid hydroperoxides triggers ferroptotic cell death, accompanied by secondary DAMP release that feeds back into NETosis and inflammatory escalation. A central integrative hub highlights the spatiotemporal synergy between these pathways. During early reperfusion, inflammatory amplification predominates, favoring NET-driven cytokine release and immune activation. As injury progresses, sustained oxidative stress and metabolic imbalance shift the response toward cell-death–dominated re-amplification, whereby pyroptosis and ferroptosis mutually reinforce tissue damage. Together, this coordinated network transforms NETs from passive inflammatory byproducts into active determinants of injury severity, positioning the NET–pyroptosis–ferroptosis axis as a critical target for stage-specific therapeutic intervention in liver ischemia–reperfusion injury
Paper: Bimodal regulation and precision therapy of neutrophil extracellular traps in liver ischemia-reperfusion injury: recent advances. Peng An, et al. Front Immunol. 2026 Feb 26;17(NA). PMC12979112, F4
Pathway figure: NETs couple pyroptosis and ferroptosis to amplify liver IRI
